Reaction: polyphosphate polyphosphohydrolase
KEGG reaction R00001

Equation
Polyphosphate + n H2O <=> (n+1) Oligophosphate

Compounds
- H2O (C00001, H2O)
- Polyphosphate (C00404, H4P2O7(HPO3)n)
- Oligophosphate (C02174, H4P2O7(HPO3)n)

Enzymes
- endopolyphosphatase (EC 3.6.1.10)

Cross-references
- RHEA: 22455
